lysophosphatidylserine
Homo sapiens, Comparative Toxicogenomics Database, MeSH C025059

Effects on cell and tissue processes:
- [Zoledronic Acid affects regulation of cellular metabolic process] which results in decreased abundance of lysophosphatidylserine, in Kidney Tubules, Proximal, Epithelial Cells, Cell Line (PMID 28871336)
